Organism: Homo sapiens
Source: UniProt keyword, keyword

Members (8):
- EDN3, EDNRB, KITLG, MITF, PAX3, SNAI2, SOX10, TYR

Category: Waardenburg syndrome